Disease: Familial episodic pain syndrome
KEGG disease H01391
Category: Musculoskeletal disease

Familial episodic pain syndrome (FEPS) is an autosomal dominant neurological disorder characterized by episodes of debilitating pain in the upper body and the distal lower extremities, triggered by conditions of fatigue, fasting, and cold. Gain-of-function mutations in TRPA1, SCN10A, and SCN11A can be causative of FEPS.

Genes:
* (FEPS1) TRPA1 (transient receptor potential cation channel subfamily A member 1)
* (FEPS2) SCN10A (sodium voltage-gated channel alpha subunit 10)
* (FEPS3) SCN11A (sodium voltage-gated channel alpha subunit 11)

Pathways:
* Inflammatory mediator regulation of TRP channels (hsa04750)

Classification:
* Human diseases in ICD-11 classification > 08 Diseases of the nervous system > Other disorders of the nervous system > 8E43  Pain disorders

Cross-references:
* ICD-11: 8E43.Y
* MeSH: C538101
* OMIM: 615040 615551 615552

References:
* Kremeyer B et al. A gain-of-function mutation in TRPA1 causes familial episodic pain syndrome. Neuron 66:671-80 (2010) doi:10.1016/j.neuron.2010.04.030
* Faber CG et al. Gain-of-function Nav1.8 mutations in painful neuropathy. Proc Natl Acad Sci U S A 109:19444-9 (2012) doi:10.1073/pnas.1216080109
* Zhang XY et al. Gain-of-function mutations in SCN11A cause familial episodic pain. Am J Hum Genet 93:957-66 (2013) doi:10.1016/j.ajhg.2013.09.016
